RHEA:50452: prostaglandin H3 = prostaglandin E3

Left side:
- prostaglandin H3 [prostaglandin H3(1−)]: CHEBI:133134; formula C20H29O5, charge -1; SMILES CC/C=C\C[C@H](O)/C=C/[C@@H]1[C@@H](C/C=C\CCCC(=O)[O-])[C@@H]2C[C@H]1OO2
Right side:
- prostaglandin E3 [prostaglandin E3(1−)]: CHEBI:133132; formula C20H29O5, charge -1; SMILES CC/C=C\C[C@H](O)/C=C/[C@H]1[C@H](O)CC(=O)[C@@H]1C/C=C\CCCC(=O)[O-]
Reaction SMILES (left to right): CC/C=C\C[C@H](O)/C=C/[C@@H]1[C@@H](C/C=C\CCCC(=O)[O-])[C@@H]2C[C@H]1OO2>>CC/C=C\C[C@H](O)/C=C/[C@H]1[C@H](O)CC(=O)[C@@H]1C/C=C\CCCC(=O)[O-]
Status: approved, chemically balanced.

Enzymes curated in Swiss-Prot (7 proteins, 7 organisms):
- Bos taurus (Bovine): PTGES, Prostaglandin E synthase (Q95L14; physiological direction left-to-right; by similarity)
- Canis lupus familiaris (Dog) (Canis familiaris): PTGES, Prostaglandin E synthase (A0SYQ0; physiological direction left-to-right; by similarity)
- Equus caballus (Horse): PTGES, Prostaglandin E synthase (Q8HZJ2; physiological direction left-to-right; by similarity)
- Homo sapiens (Human): PTGES, Prostaglandin E synthase (O14684; physiological direction left-to-right; curator inference; PMID:17519235)
- Macaca fascicularis (Crab-eating macaque) (Cynomolgus monkey): PTGES, Prostaglandin E synthase (Q6PWL6; physiological direction left-to-right; by similarity)
- Mus musculus (Mouse): Ptges, Prostaglandin E synthase (Q9JM51; physiological direction left-to-right; by similarity)
- Rattus norvegicus (Rat): Ptges, Prostaglandin E synthase (Q9JHF3; physiological direction left-to-right; by similarity)

Literature: PMID:17519235, PMID:19540099, PMID:26771963
